ADAM17: innate immunity interactions
Curated in InnateDB. Organism: Homo sapiens.

ADAM17 cleaves TNF (protein cleavage; ADAM17 as enzyme, TNF as enzyme; TNF DNA). protease assay, PMID 12135369
ADAM17 physically associates with IL1R2 (physical association). pull down, epithelial cell, embryonic kidney cell line, PMID 24790088
ADAM17 physically associates with IL6R (physical association). pull down, epithelial cell, embryonic kidney cell line, PMID 24790088